Regulon: AcrR regulon
Species: Proteus mirabilis HI4320
Database: RegPrecise 3
Biological process: Multidrug resistance
Effector: Rhodamine 6G; Ethidium bromide; Proflavin
Regulator family: TetR
Regulator locus tag: PMI0133
Regulog: AcrR - Enterobacteriales
Regulator type: Transcription factor
Regulation mode: repressor
Size: 3 genes in 2 operons
Method: comparative genomics reconstruction; positions are relative to the first gene's start codon

Regulated operons:
Operon acrA-acrB
  Site: TACATACATTCATGTATGTTTGTA at -97 (score 7.6)
  acrA (PMI0132): acriflavine resistance protein A
  acrB (PMI0131): acriflavin resistance protein B
Operon acrR
  Site: TACAAACATACATGAATGTATGTA at -52 (score 6.9)
  acrR (PMI0133): acrAB operon repressor
